Biotin biosynthesis in Caldicellulosiruptor saccharolyticus (strain ATCC 43494 / DSM 8903 / Tp8T 6331)

Class: Cofactor biosynthesis

Sub-pathway: biotin from 7,8-diaminononanoate
Step 1 of 2: ATP-dependent dethiobiotin synthetase BioD, gene bioD (Csac_0305), UniProt A4XGB6, EC 6.3.3.3
  (7R,8S)-7,8-diammoniononanoate + CO2 + ATP = (4R,5S)-dethiobiotin + ADP + phosphate + 3 H(+) [RHEA:15805]
  Cofactors: Mg(2+)
  Location: Cytoplasm
  Evidence for the pathway: by sequence model
Step 2 of 2: Biotin synthase, gene bioB (Csac_0307), UniProt A4XGB8, EC 2.8.1.6
  (4R,5S)-dethiobiotin + (sulfur carrier)-SH + 2 reduced [2Fe-2S]-[ferredoxin] + 2 S-adenosyl-L-methionine = (sulfur carrier)-H + biotin + 2 5'-deoxyadenosine + 2 L-methionine + 2 oxidized [2Fe-2S]-[ferredoxin] [RHEA:22060]
  Cofactors: [4Fe-4S] cluster, [2Fe-2S] cluster
  Evidence for the pathway: by sequence model
